SP1: innate immunity interactions
Curated in InnateDB. Organism: Homo sapiens.

- ABHD2 interacts with SP1 (physical association; ABHD2 dna). chromatin immunoprecipitation assay, monocyte, peripheral blood, PMID 19374776
- ARL4A interacts with SP1 (physical association; ARL4A dna). chromatin immunoprecipitation assay, monocyte, peripheral blood, PMID 19374776
- CIITA interacts with SP1 (physical association; CIITA dna). chromatin immunoprecipitation assay, dendritic cell, monocyte-derived dendritic cell, PMID 21216962
- CLDN5 interacts with SP1 (physical association; CLDN5 dna). chromatin immunoprecipitation assay, epithelial cell, neuroblastoma cell line, PMID 24318462
- Complex of 3 interactors (physical association). chromatin immunoprecipitation assay, mononuclear cell, peripheral blood, PMID 18945643
- HMGA1 interacts with SP1 (physical association). affinity chromatography technology, PMID 20335021; affinity chromatography technology, PMID 12665574; anti bait coimmunoprecipitation, PMID 12665574; anti bait coimmunoprecipitation, hepatocyte, hepatoma cell line, PMID 22745191
- IGFBP3 interacts with SP1 (physical association; IGFBP3 dna). chromatin immunoprecipitation assay, hepatocyte, hepatoma cell line, PMID 22745191
- IL21R interacts with SP1 (physical association; IL21R dna). affinity chromatography technology, PMID 16260592; electrophoretic mobility shift assay, PMID 16260592; chromatin immunoprecipitation assay, T cell, peripheral blood, PMID 16260592
- ITGAM interacts with SP1 (transcriptional regulation; ITGAM dna). electrophoretic mobility supershift assay, myeloblast, promyelocytic leukemia cell line, PMID 9295357
- ITGAX interacts with SP1 (transcriptional regulation). electrophoretic mobility supershift assay, myeloblast, promyelocytic leukemia cell line, PMID 8649405; electrophoretic mobility supershift assay, myeloblast, promyelocytic leukemia cell line, PMID 9295357
- MDK interacts with SP1 (physical association; MDK dna). chromatin immunoprecipitation assay, epithelial cell, glioblastoma cell line, PMID 25428991
- Phosphorylation of SP1 by Csnk2a2 (phosphorylation reaction; Csnk2a2 as enzyme, SP1 as enzyme target). protein kinase assay, PMID 18793716
- Phosphorylation of SP1 by Csnk2a1 (phosphorylation reaction; Csnk2a1 as enzyme, SP1 as enzyme target). protein kinase assay, PMID 18793716
- SLC19A1 interacts with SP1 (physical association; SLC19A1 dna). unspecified method, PMID 15652157; unspecified method, PMID 15214842; unspecified method, PMID 9620882; chromatin immunoprecipitation assay, hepatocyte, hepatoma cell line, PMID 15652157
- SLC2A11 interacts with SP1 (transcriptional regulation; SLC2A11 dna). electrophoretic mobility supershift assay, monocyte, peripheral blood, PMID 18034423
- SP1 interacts with ADAM17 (physical association; ADAM17 dna). chromatin immunoprecipitation assay, epithelial cell, embryonic kidney cell line, PMID 28219935
- SP1 interacts with BAG2 (physical association; BAG2 dna). chromatin immunoprecipitation assay, epithelial cell, embryonic kidney cell line, PMID 22146591
- SP1 interacts with CDKN1A (physical association). unspecified method, PMID 8557703; unspecified method, PMID 9725220; unspecified method, PMID 15694838; unspecified method, PMID 10899165; affinity chromatography technology, epithelial cell, cervical cancer cell line, PMID 22001409; chromatin immunoprecipitation assay, epithelial cell, rhabdomyosarcoma cell line, PMID 24589735
- SP1 interacts with CDKN1A (physical association; CDKN1A dna). unspecified method, PMID 8557703; unspecified method, PMID 9725220; unspecified method, PMID 15694838; unspecified method, PMID 10899165; affinity chromatography technology, epithelial cell, cervical cancer cell line, PMID 22001409; chromatin immunoprecipitation assay, epithelial cell, rhabdomyosarcoma cell line, PMID 24589735
- SP1 interacts with CEBPD (physical association). unspecified method, PMID 16322893; chromatin immunoprecipitation assay, epithelial cell, epidermis, PMID 20971808; electrophoretic mobility supershift assay, monocyte, histiocytic lymphoma cell, PMID 21659508
- SP1 interacts with COL1A1 (physical association; COL1A1 dna). DNase I footprinting, PMID 3480516; unspecified method, PMID 8175678; electrophoretic mobility supershift assay, stellate cell, hepatic stellate cell line, PMID 19558215
- SP1 interacts with COL1A1 (transcriptional regulation; COL1A1 dna). chromatin immunoprecipitation assay, stellate cell, hepatic stellate cell line, PMID 19558215; nucleic acid uv cross-linking assay, stellate cell, hepatic stellate cell line, PMID 19558215
- SP1 interacts with CXCR4 (physical association). electrophoretic mobility supershift assay, T cell, peripheral blood, PMID 9379028
- SP1 interacts with DDX3X (physical association). pull down, epithelial cell, hepatoma cell line, PMID 16818630; anti tag coimmunoprecipitation, epithelial cell, hepatoma cell line, PMID 16818630; affinity chromatography technology, PMID 16818630
- SP1 interacts with EGR1 (physical association; SP1 dna). chromatin immunoprecipitation array, monocyte, peripheral blood, PMID 19374776
- SP1 interacts with FCER1G (physical association; FCER1G dna). electrophoretic mobility supershift assay, T cell, T-lymphocyte cell line, PMID 18378679
- SP1 interacts with FUT7 (physical association; FUT7 dna). chromatin immunoprecipitation assay, T cell, T-lymphocyte cell line, PMID 17075044
- SP1 interacts with GCLC (physical association; GCLC dna). chromatin immunoprecipitation assay, monocyte, peripheral blood, PMID 19374776
- SP1 interacts with HIF1A (physical association). anti bait coimmunoprecipitation, PMID 17024177; competition binding, PMID 17024177; coimmunoprecipitation, epithelial cell, cervical cancer cell line, PMID 12228247; affinity chromatography technology, PMID 17024177; affinity chromatography technology, PMID 12228247
- SP1 interacts with IDS (physical association; IDS dna). chromatin immunoprecipitation assay, monocyte, peripheral blood, PMID 19374776
- SP1 interacts with IL10 (transcriptional regulation; IL10 dna). chromatin immunoprecipitation assays, B cell, blood, PMID 20072143
- SP1 interacts with IL12A (physical association; IL12A dna). electrophoretic mobility supershift assay, dendritic cell, peripheral blood mononuclear cell, PMID 12576336
- SP1 interacts with IL12B (transcriptional regulation). chromatin immunoprecipitation assays, monocyte, histiocytic lymphoma cell, PMID 19134014; electrophoretic mobility supershift assay, monocyte, peripheral blood, PMID 19134014
- SP1 interacts with IRF4 (physical association). unspecified method, PMID 15261457; unspecified method, PMID 12218129; chromatin immunoprecipitation assays, T cell, leukemia cell line, PMID 12218129
- SP1 interacts with LGR5 (physical association; LGR5 dna). chromatin immunoprecipitation assay, epithelial cell, embryonic kidney cell line, PMID 28219935
- SP1 interacts with MMP28 (transcriptional regulation; MMP28 dna). electrophoretic mobility supershift assay, epithelial cell, cervical cancer cell line, PMID 20144149
- SP1 interacts with MMP9 (physical association; MMP9 dna). chromatin immunoprecipitation assays, epithelial cell, cervical cancer cell line, PMID 18028425
- SP1 interacts with NASP (physical association; NASP dna). chromatin immunoprecipitation assay, monocyte, peripheral blood, PMID 19374776
- SP1 interacts with PMEPA1 (transcriptional regulation; PMEPA1 dna). chromatin immunoprecipitation assay, epithelial cell, cervical cancer cell line, PMID 27625141
- SP1 interacts with PRKCZ (physical association). anti bait coimmunoprecipitation, choriocarcinoma cell line, PMID 16943418; affinity chromatography technology, PMID 16943418
- SP1 interacts with RNLS (physical association; RNLS dna). chromatin immunoprecipitation assay, epithelial cell, embryonic kidney cell line, PMID 25295465
- SP1 interacts with TAP1 (physical association; TAP1 dna). electrophoretic mobility supershift assay, epithelial cell, cervical cancer cell line, PMID 8617938; unspecified method, PMID 9632673
- SP1 interacts with TFF3 (physical association; TFF3 dna). chromatin immunoprecipitation assay, epithelial cell, colonic cell line, PMID 24743382
- SP1 interacts with TOP2B (physical association; TOP2B dna). unspecified method, PMID 12197834; chromatin immunoprecipitation assay, epithelial cell, neuroblastoma cell line, PMID 26518113
- SP1 physically interacts with EIF2AK2 (physical interaction; EIF2AK2 dna). electrophoretic mobility supershift assay, fibroblast cell line, PMID 12954221; affinity chromatography technology, fibrosarcoma cell line, PMID 12954221
- SP1 physically interacts with IL2 (physical interaction; IL2 dna). electrophoretic mobility shift assay, PMID 12560487
- SP1 physically interacts with TNF (physical interaction; TNF dna). electrophoretic mobility shift assay, PMID 12560487
- TGFBR2 interacts with SP1 (physical association). electrophoretic mobility shift assay, epithelial cell, pancreatic ductal carcinoma cell, PMID 11741970; unspecified method, PMID 12750289; unspecified method, PMID 10982796; unspecified method, PMID 9837963; electrophoretic mobility supershift assay, vascular cell, PMID 10982796
- TGFBR2 interacts with SP1 (physical association; TGFBR2 dna). electrophoretic mobility shift assay, epithelial cell, pancreatic ductal carcinoma cell, PMID 11741970; unspecified method, PMID 12750289; unspecified method, PMID 10982796; unspecified method, PMID 9837963; electrophoretic mobility supershift assay, vascular cell, PMID 10982796
- TJP1 interacts with SP1 (physical association; TJP1 dna). chromatin immunoprecipitation assay, epithelial cell, neuroblastoma cell line, PMID 24318462